Amigo3 (MGI:MGI:2444854)
Organism: Mus musculus
Type: Gene Ontology causal activity model

Annotated activities:
- Amigo3 has no recorded molecular function [no data found: GO_REF:0000015]
- Amigo3 acts causally upstream of or within cell adhesion [sequence orthology: PMID 12629050]
Other statements:
- Amigo3 (located in membrane) [sequence orthology: PMID 12629050]